One subsystem of OptFlux repository model iSR432, a genome-scale metabolic model of an organism that the file does not name: 2 reactions.

1. carbonmonoxidedehydrogenase/acetyl-CoAsynthase, EC 1.2.99.2
   Acetyl-CoA + 2 Ferredoxin (oxidized) 2[4Fe-4S] + H2O + Tetrahydrosarcinapterin ⇌ CO2 + Coenzyme A + 2 Ferredoxin (reduced) 2[4Fe-4S] + 2 H+ + N5-methyl-tetrahydrosarcinapterin  (cytosol)

2. carbonmonoxidedehydrogenase/acetyl-CoAsynthase2, EC 1.2.99.2
   Carbon monoxide + 2 Ferredoxin (oxidized) 2[4Fe-4S] + H2O → CO2 + 2 Ferredoxin (reduced) 2[4Fe-4S] + 2 H+  (cytosol)

Subsystem: Methanogenesis